MNXR155093: Phosphatidylinositol synthase(plasmodium,C16:0,C18:0)

Reaction: CDP diacylglycerol(plasmodium,C16:0,C18:0) + myo-inositol = Phosphatidyl inositol(plasmodium,C16:0,C18:0) + CMP
Not balanced or not checked.
Compounds:
- CDP diacylglycerol(plasmodium,C16:0,C18:0) (MNXM1092673; biggM:cdpdag_pf_16_0_18_0)
- myo-inositol (MNXM1105941; chebi:17268), C6H12O6, charge 0, SMILES O[C@H]1[C@H](O)[C@@H](O)[C@H](O)[C@@H](O)[C@H]1O
- Phosphatidyl inositol(plasmodium,C16:0,C18:0) (MNXM1093683; biggM:pail_pf_16_0_18_0)
- CMP (MNXM1103302; chebi:60377), C9H12N3O8P, charge -2, SMILES NC1=NC(=O)N([C@@H]2O[C@H](COP(=O)([O-])[O-])[C@@H](O)[C@H]2O)C=C1

The same reaction in each source database:
- BiGG CDIPTr_16_0_18_3 (Phosphatidylinositol synthase(plasmodium,C16:0,C18:0)): CMP C9H12N3O8P + H+ + Phosphatidyl inositol(plasmodium,C16:0,C18:0) = Myo-Inositol + CDP diacylglycerol(plasmodium,C16:0,C18:0)
